lman1 (ZFIN:ZDB-GENE-060201-4)
GO-CAM causal activity model. Organism: Danio rerio.

Annotated activities:
- lman1 acts causally upstream of or within cellular response to estrogen stimulus [direct assay: PMID 18618001]